Candidate Homo sapiens genes, from OCR of the figure and alias matching: TKT, EDA, MAL, PEPC, CIT

Caption: Color indicates the consensus rank of enzymes on a logarithmic scale. Points above the color scale bar represent the consensus rank of individual enzymes. Line thickness indicates whether the enzyme-encoding genes were enriched or depleted in CBB-positive genomes. Dashed lines indicate that the enzyme was not detected or that it was removed because it was Prk or Rubisco (see ). Co-factors and small molecules such as CO2 have been omitted from most reactions. Arrows are used where enzymes that mainly catalyze specific directions rank differently. Special characters indicate pyrophosphate-dependent phosphofructo-1-kinase (*) and 2,3-bisphosphoglycerate-dependent phosphoglycerate mutase (†). The map is based on relevant subsystems of KEGG’s central carbon metabolism map (map01200) and related maps. The logarithm of consensus ranks for Enzyme Commission (EC) numbers were normalized to the range 0 to 1 and encoded as color. We also encoded significant EC enrichment or depletion in CBB-positive genomes as different colors. The EC-to-color tables were submitted to KEGG’s pathway mapping tool (https://www.genome.jp/kegg/tool/map_pathway2.html) to yield annotated maps that were then used as templates for drawing the figure. Note that the reaction SBP to S7P is represented by EC 3.1.3.11, rather than the eukaryotic SBPase EC 3.1.3.37, assuming that EC 3.1.3.11 represents bifunctional F/SBPase (Fbp). Also note that when multiple ECs mapped to the same reaction, only the best ranking EC color was used, unless special patterns of interest were present, e.g. 3PG to 2PG (†). Abbreviations: 2OG, 2-oxoglutarate; 2PG, 2-phosphoglycerate; 3HP, 3-hydroxypropionate; 3PG, 3-phosphoglycerate; AC, acetate; ACAH, acetaldehyde; AC-CoA, acetyl-CoA; ACP, acetyl phosphate; Ald, fructose-bisphosphate aldolase; BPG, 1,3-bisphosphoglycerate; CIT, citrate; CM-CoA, citramalyl-CoA; Cyt c, cytochrome c; DCHB, dicarboxylate-hydroxybutyrate; DD-Gn6P, 2-dehydro-3-deoxy-gluconate-6-phosphate; DHAP, dihydroxyacetone phosphate; DHFUM, dihydroxyfumarate; E4P, erythrose-4-phosphate; Eda, 2-dehydro-3-deoxy-phosphogluconate aldolase; Edd, 6-phosphogluconate dehydratase; EtOH, ethanol; F6P, fructose-6-phosphate; FBP, fructose-1,6-bisphosphate; Fbp, fructose 1,6-bisphosphate phosphatase; FUM, fumarate; G1P, glucose-1-phosphate; G6P, glucose-6-phosphate; G, glycerate; GAP, glyceraldehyde-3-phosphate; GLX, glyoxylate; Gly, glycine; GLYC, glycolate; Gnd, 6-phosphogluconate dehydrogenase; Gn6P, gluconate-6-phosphate; GnL6P, glucono-1,5-lactone 6-phosphate; HPHB, hydroxypropionate-hydroxybutyrate; HPYR, hydroxypyruvate; Hu6P, arabino-3-hexulose-6-phosphate; ICIT, isocitrate; LAC, lactate; MAL, malate; MAL-CoA, malyl-CoA; MM-CoA, methylmalonyl-CoA; m-TAR, meso-tartrate; OA, oxaloacetate; OGLYC, oxaloglycolate; PEP, phosphoenolpyruvate; PEPC, phosphoenolpyruvate carboxylase; PEPK, phosphoenolpyruvate carboxykinase; Pgl, 6-phosphogluconolactonase; PGLYC, phosphoglycolate; PRPP, 5-phosphoribosyl 1-pyrophosphate; PYR, pyruvate; R1P, ribose-1-phosphate; R5P, ribose-5-phosphate; Ru5P, ribulose-5-phosphate; RuBP, ribulose-1,5-bisphosphate; S7P, sedoheptulose-7-phosphate; SBP, sedoheptulose-1,7-bisphosphate; Ser, serine; SSA, succinate semialdehyde; SUCC, succinate; SUCC-CoA, succinyl-CoA; TAR, tartrate; TARS, tartronate semialdehyde; TCA, tri-carboxylic acid; Tkt, transketolase; Xfpk, phosphoketolase; Xu5P, xylulose-5-phosphate; Zwf, glucose-6-phosphate dehydrogenase.
Paper: Wide range of metabolic adaptations to the acquisition of the Calvin cycle revealed by comparison of microbial genomes. Johannes Asplund-Samuelsson, et al. PLoS Comput Biol. 2021 Feb;17(2):e1008742. PMC7895386, Fig 5
Pathway figure: Wide range of metabolic adaptations to the acquisition of the Calvin cycle revealed by comparison of microbial genomes
